Organism: Shigella flexneri serotype 5b (strain 8401)

Member: Thymidylate synthase, gene thyA (SFV_2905), UniProt Q0T137, EC 2.1.1.45
  dUMP + (6R)-5,10-methylene-5,6,7,8-tetrahydrofolate = 7,8-dihydrofolate + dTMP [RHEA:12104]
  Location: Cytoplasm
  Function: Catalyzes the reductive methylation of 2'-deoxyuridine-5'-monophosphate (dUMP) to 2'-deoxythymidine-5'-monophosphate (dTMP) while utilizing 5,10-methylenetetrahydrofolate (mTHF) as the methyl donor and reductant in the reaction, yielding dihydrofolate (DHF) as a by-product. This enzymatic reaction provides an intracellular de novo source of dTMP, an essential precursor for DNA biosynthesis.
  Evidence for the pathway: by sequence model

Pathway: dTTP biosynthesis (pyrimidine metabolism) in Shigella flexneri serotype 5b (strain 8401).
